# EPH receptors
Organism: Homo sapiens
Source: HGNC, mainclass

Members (14):
1. EPHA1, EPHA10, EPHA2, EPHA3, EPHA4, EPHA5, EPHA6, EPHA7, EPHA8, EPHB1, EPHB2, EPHB3, EPHB4, EPHB6